Action for AICAR in human retinoblastoma cells
Retinoblastoma cells are inhibited by aminoimidazole carboxamide ribonucleotide (AICAR) partially through activation of AMP-dependent kinase. Sofia Theodoropoulou, et al. FASEB J. 2010 Aug;24(8):2620-2630. PMC2909289, F8

Proposed mechanism of action for AICAR in human retinoblastoma cells. AICAR, on entering the cell, is converted by adenosine kinase to ZMP, which activates AMPK. On activation, AMPK inhibits mTOR pathway. In addition, induction of AMPK by AICAR decreases the levels of cyclins A and E, which control the progression through S phase, as well as the levels of p21, which was recently found to inhibit apoptosis and promote cell proliferation. Overall signaling leads to loss of viability due to apoptosis and proliferation block.

Candidate Homo sapiens genes, from OCR of the figure and alias matching: ATIC, PRKAA1, PRKAA2, PRKAB1, PRKAB2, PRKAG1, PRKAG2, PRKAG3, CDKN1A, TCEAL1, NSG1, H3P16, CDK2, MTOR, CCNA1, CCNA2, CCNE1, CCNE2, RPS6KB1, RPS6KB2, TAS2R63P, WARS1
